Organism: Salmonella paratyphi C (strain RKS4594)

Sub-pathway: N-formimidoyl-L-glutamate from L-histidine
Step 1 of 3: Histidine ammonia-lyase, gene hutH (SPC_0787), UniProt C0PWX9, EC 4.3.1.3
  L-histidine = trans-urocanate + NH4(+) [RHEA:21232]
  Location: Cytoplasm
  Evidence for the pathway: by sequence model
Step 2 of 3: Urocanate hydratase, gene hutU (SPC_0786), UniProt C0PWX8, EC 4.2.1.49
  4-imidazolone-5-propanoate = trans-urocanate + H2O [RHEA:13101]
  Cofactors: NAD(+)
  Location: Cytoplasm
  Function: Catalyzes the conversion of urocanate to 4-imidazolone-5-propionate.
  Evidence for the pathway: by sequence model
Step 3 of 3: Imidazolonepropionase, gene hutI (SPC_0783), UniProt C0PWX5, EC 3.5.2.7
  4-imidazolone-5-propanoate + H2O = N-formimidoyl-L-glutamate [RHEA:23660]
  Cofactors: Zn(2+), Fe(3+)
  Location: Cytoplasm
  Evidence for the pathway: by sequence model

Sub-pathway: L-glutamate from N-formimidoyl-L-glutamate (hydrolase route)
Step 1 of 1: Formimidoylglutamase, gene hutG (SPC_0784), UniProt C0PWX6, EC 3.5.3.8
  N-formimidoyl-L-glutamate + H2O = formamide + L-glutamate [RHEA:22492]
  Cofactors: Mn(2+)
  Function: Catalyzes the conversion of N-formimidoyl-L-glutamate to L-glutamate and formamide.
  Evidence for the pathway: by sequence model

Pathway: L-histidine degradation into L-glutamate (amino-acid degradation) in Salmonella paratyphi C (strain RKS4594).
